# microtubule-associated protein 2
KEGG ortholog K10430
Symbol: MAP2

## Pathways
IgSF CAM signaling (map04517)

## Functional classification
KEGG Orthology (KO) > Brite Hierarchies > Protein families: signaling and cellular processes > Cytoskeleton proteins
Cytoskeleton proteins > Eukaryotic cytoskeleton proteins > Microtubules > Tubulin-binding proteins > Microtubule-associated proteins (MAPs)

## Genes in model organisms
Homo sapiens (human): MAP2
Mus musculus (house mouse): Map2
Rattus norvegicus (rat): Map2
Danio rerio (zebrafish): map2

## References
Neve RL et al. Identification of cDNA clones for the human microtubule-associated protein tau and chromosomal localization of the genes for tau and microtubule-associated protein 2. Brain Res 387:271-80 (1986) PMID:3103857
